Regulon: AdcR regulon
Species: Streptococcus gallolyticus UCN34
Database: RegPrecise 3
Biological process: Zinc homeostasis
Effector: Zinc ion, (Zn2+)
Regulator family: MarR
Regulator locus tag: GALLO_0079
Regulog: AdcR - Streptococcaceae
Regulator type: Transcription factor
Regulation mode: repressor
Size: 5 genes in 3 operons
Method: comparative genomics reconstruction; positions are relative to the first gene's start codon

Regulated operons:
Operon rpsN2
  Site: ATTTAACTAGTTAAGT at -86 (score 5.3)
  rpsN2 (GALLO_1972): Small subunit ribosomal protein S14, zinc-independent
Operon adcR-adcC-adcB
  Site: AATTAACTGGTTAATG at -32 (score 5.7)
  adcR (GALLO_0079): Zinc homeostasis trancsriptional regulator AdcR, MarR family
  adcC (GALLO_0080): Zinc ABC transporter, ATP-binding protein
  adcB (GALLO_0081): Zinc ABC transporter, permease protein
Operon adcA
  Site: ACTTAACCAGTAAACT at -43 (score 5.6)
  adcA (GALLO_0737): Zinc ABC transporter, substrate-binding protein
